Diflubenzuron
Plutella xylostella, Comparative Toxicogenomics Database, MeSH D004132

Interactions in context:
- CHS1 protein affects the susceptibility to Diflubenzuron (PMID 27930336)
